Curated chemical-gene interactions, Comparative Toxicogenomics Database
Organism: Homo sapiens

Effects on cell and tissue processes:
- the compound affects L-dopa metabolic process, in Mesencephalon, Dopaminergic Neurons, Cell Line, Transformed (PMID 36614176)
- [the compound affects L-dopa metabolic process] which results in increased secretion of Levodopa, in Mesencephalon, Dopaminergic Neurons, Cell Line, Transformed (PMID 36614176)

Compound: 3-hydroxybenzylhydrazine (MeSH C004297)
